# ADAM17
Class: enzyme
Family: M12: Astacin/Adamalysin
Genes: human ADAM17; mouse Adam17; rat Adam17

Ligands:
BMS-561392 (inhibitor, inhibition; pIC50 8.7; human; PMID 19095454)
GI254023X (inhibitor, inhibition; pIC50 3.3; human; PMID 20197648)
IK-862 (inhibitor, inhibition, selective; pKi 9.2; human; PMID 18790648)
SL422 (inhibitor, inhibition; pKi 7.9; pig; PMID 11472217)
apratastat (inhibitor, inhibition; pIC50 7.7; human; PMID 16426848)
ilomastat (inhibitor, inhibition; pIC50 8.1; human; PMID 15546732)